Reaction: alpha-D-mannose 6-phosphate (MNXM1364108) + D-glucose 1,6-bisphosphate (MNXM7242) = D-glucose 6-phosphate (MNXM1364111) + alpha-D-mannose 1,6-bisphosphate (MNXM737034)
Mass and charge balanced.

The same reaction in each source database:
- SABIO-RK: D-Mannose 6-phosphate + D-Glucose 1,6-bisphosphate = D-Glucose 6-phosphate + D-Mannose 1,6-bisphosphate

Names: phosphomannomutase
EC numbers: 5.4.2.8 (phosphomannomutase)
Source identifiers: SABIO-RK 11102
MetaNetX MNXR130254
